Reaction catalysed:
- phosphoenolpyruvate + UDP-N-acetyl-alpha-D-glucosamine = UDP-N-acetyl-3-O-(1-carboxyvinyl)-alpha-D-glucosamine + phosphate
Rhea reactions: phosphoenolpyruvate + UDP-N-acetyl-alpha-D-glucosamine = UDP-N-acetyl-3-O-(1-carboxyvinyl)-alpha-D-glucosamine + phosphate (RHEA:18681)
Pathways recorded on its proteins:
- Cell wall biogenesis; peptidoglycan biosynthesis (568)

- Methylocella silvestris (strain DSM 15510 / CIP 108128 / LMG 27833 / NCIMB 13906 / BL2): murA (B8ESQ9)
- Methylococcus capsulatus (strain ATCC 33009 / NCIMB 11132 / Bath): murA (Q606Q0)
- Methylorubrum extorquens (strain CM4 / NCIMB 13688) (Methylobacterium extorquens): murA (B7KYA2)
- Methylorubrum extorquens (strain PA1) (Methylobacterium extorquens): murA (A9W480)
- Methylorubrum populi (strain ATCC BAA-705 / NCIMB 13946 / BJ001) (Methylobacterium populi): murA (B1ZKB3)
- Mycobacterium bovis (strain ATCC BAA-935 / AF2122/97): murA (P0A5L3)
- Mycobacterium leprae (strain TN): murA (P45821)
- Mycobacterium tuberculosis (strain ATCC 25618 / H37Rv): murA (P9WJM1)
- Mycobacterium tuberculosis (strain CDC 1551 / Oshkosh): murA (P9WJM0)
- Mycobacteroides abscessus (strain ATCC 19977 / DSM 44196 / CCUG 20993 / CIP 104536 / JCM 13569 / NCTC 13031 / TMC 1543 / L948) (Mycobacterium abscessus): murA (O32849)
- Mycobacteroides chelonae (Mycobacterium chelonae): murA (O32857)
- Mycolicibacterium fortuitum (Mycobacterium fortuitum): murA (O32858)
- Mycolicibacterium neoaurum (Mycobacterium neoaurum): murA (O33159)
- Mycolicibacterium paratuberculosis (strain ATCC BAA-968 / K-10) (Mycobacterium paratuberculosis): murA (Q73X63)
- Mycolicibacterium phlei (Mycobacterium phlei): murA (O33160)
- Mycolicibacterium smegmatis (Mycobacterium smegmatis): murA (Q59561)
- Myxococcus xanthus (strain DK1622): murA (Q1D2Q7)
- Neisseria gonorrhoeae (strain ATCC 700825 / FA 1090): murA (Q5F5K6)
- Neisseria gonorrhoeae (strain NCCP11945): murA (B4RPR2)
- Neisseria meningitidis serogroup A / serotype 4A (strain DSM 15465 / Z2491): murA (Q9JWS7)
- Neisseria meningitidis serogroup B (strain ATCC BAA-335 / MC58): murA (Q9K1Q9)
- Neisseria meningitidis serogroup C (strain 053442): murA (A9LZI5)
- Neisseria meningitidis serogroup C / serotype 2a (strain ATCC 700532 / DSM 15464 / FAM18): murA (A1KWN7)
- Nitratidesulfovibrio vulgaris (strain ATCC 29579 / DSM 644 / CCUG 34227 / NCIMB 8303 / VKM B-1760 / Hildenborough) (Desulfovibrio vulgaris): murA (Q726D3)
- Nitratidesulfovibrio vulgaris (strain DP4) (Desulfovibrio vulgaris): murA (A1V9N9)
- Nitratidesulfovibrio vulgaris (strain DSM 19637 / Miyazaki F) (Desulfovibrio vulgaris): murA (B8DMV2)
- Nitratiruptor sp. (strain SB155-2): murA (A6Q3K8)
- Nitrobacter hamburgensis (strain DSM 10229 / NCIMB 13809 / X14): murA (Q1QRG4)
- Nitrobacter winogradskyi (strain ATCC 25391 / DSM 10237 / CIP 104748 / NCIMB 11846 / Nb-255): murA (Q3SW27)
- Nitrosococcus oceani (strain ATCC 19707 / BCRC 17464 / JCM 30415 / NCIMB 11848 / C-107): murA (Q3J7G9)
- Nitrosomonas europaea (strain ATCC 19718 / CIP 103999 / KCTC 2705 / NBRC 14298): murA (Q82TN2)
- Nitrosomonas eutropha (strain DSM 101675 / C91 / Nm57): murA (Q0AFT2)
- Nitrosospira multiformis (strain ATCC 25196 / NCIMB 11849 / C 71): murA (Q2YAN2)
- Nocardia farcinica (strain IFM 10152): murA (Q5Z0X7)
- Nostoc sp. (strain PCC 7120 / SAG 25.82 / UTEX 2576): murA (Q8Z0C4)
- Novosphingobium aromaticivorans (strain ATCC 700278 / DSM 12444 / CCUG 56034 / CIP 105152 / NBRC 16084 / F199): murA (Q2GB76)
- Oceanobacillus iheyensis (strain DSM 14371 / CIP 107618 / JCM 11309 / KCTC 3954 / HTE831): murA1 (Q8EM86), murA2 (Q8EM55)
- Oleidesulfovibrio alaskensis (strain ATCC BAA-1058 / DSM 17464 / G20) (Desulfovibrio alaskensis): murA (Q315P9)
- Orientia tsutsugamushi (strain Boryong) (Rickettsia tsutsugamushi): murA (A5CER5)
- Orientia tsutsugamushi (strain Ikeda) (Rickettsia tsutsugamushi): murA (B3CSG3)
- Paraburkholderia phymatum (strain DSM 17167 / CIP 108236 / LMG 21445 / STM815) (Burkholderia phymatum): murA (B2JHY7)
- Paraburkholderia phytofirmans (strain DSM 17436 / LMG 22146 / PsJN) (Burkholderia phytofirmans): murA (B2SZ71)
- Paraburkholderia xenovorans (strain LB400): murA (Q13TQ2)
- Paracidovorax citrulli (strain AAC00-1) (Acidovorax citrulli): murA (A1TKY2)
- Paracoccus denitrificans (strain Pd 1222): murA (A1B3F9)
- Paramagnetospirillum magneticum (strain ATCC 700264 / AMB-1) (Magnetospirillum magneticum): murA (Q2W5T9)
- Parasynechococcus marenigrum (strain WH8102): murA (Q7U5R6)
- Parvibaculum lavamentivorans (strain DS-1 / DSM 13023 / NCIMB 13966): murA (A7HQF9)
- Pasteurella multocida (strain Pm70): murA (P57821)
- Pectobacterium atrosepticum (strain SCRI 1043 / ATCC BAA-672) (Erwinia carotovora subsp. atroseptica): murA (Q6DAF2)
- Pectobacterium carotovorum subsp. carotovorum (strain PC1): murA (C6DIP6)
- Pelagibacter ubique (strain HTCC1062): murA (Q4FNE4)
- Pelodictyon phaeoclathratiforme (strain DSM 5477 / BU-1): murA (B4SEZ5)
- Photobacterium profundum (strain SS9): murA (Q6LMC9)
- Photorhabdus laumondii subsp. laumondii (strain DSM 15139 / CIP 105565 / TT01) (Photorhabdus luminescens subsp. laumondii): murA (Q7N068)
- Polaromonas naphthalenivorans (strain CJ2): murA (A1VK35)
- Polaromonas sp. (strain JS666 / ATCC BAA-500): murA (Q12FD4)
- Polynucleobacter asymbioticus (strain DSM 18221 / CIP 109841 / QLW-P1DMWA-1) (Polynucleobacter necessarius subsp. asymbioticus): murA (A4SV13)
- Polynucleobacter necessarius subsp. necessarius (strain STIR1): murA (B1XSU7)
- Porphyromonas gingivalis (strain ATCC BAA-308 / W83): murA (Q7MUW1)
- Prochlorococcus marinus (strain AS9601): murA (A2BSM1)
- Prochlorococcus marinus (strain MIT 9301): murA (A3PED3)
- Prochlorococcus marinus (strain MIT 9312): murA (Q319I9)
- Prochlorococcus marinus (strain MIT 9313): murA (Q7V8L0)
- Prochlorococcus marinus (strain MIT 9515): murA (A2BY07)
- Prochlorococcus marinus (strain NATL1A): murA (A2C466)
- Prochlorococcus marinus (strain NATL2A): murA (Q46JH1)
- Prochlorococcus marinus (strain SARG / CCMP1375 / SS120): murA1 (Q7VAT0), murA2 (Q7VAC5)
- Prochlorococcus marinus subsp. pastoris (strain CCMP1986 / NIES-2087 / MED4): murA (Q7V0G1)
- Prosthecochloris aestuarii (strain DSM 271 / SK 413): murA (B4S6J0)
- Proteus mirabilis (strain HI4320): murA (B4EXL1)
- Protochlamydia amoebophila (strain UWE25): murA (Q6MEP6)
- Pseudoalteromonas atlantica (strain T6c / ATCC BAA-1087): murA (Q15YF4)
- Pseudoalteromonas translucida (strain TAC 125): murA (Q3IG20)
- Pseudomonas aeruginosa (strain ATCC 15692 / DSM 22644 / CIP 104116 / JCM 14847 / LMG 12228 / 1C / PRS 101 / PAO1): murA (Q9HVW7)
- Pseudomonas aeruginosa (strain LESB58): murA (B7UZY9)
- Pseudomonas aeruginosa (strain UCBPP-PA14): murA (Q02GZ1)
- Pseudomonas entomophila (strain DSM 28517 / CCUG 61470 / CECT 7985 / L48): murA (Q1IEA0)
- Pseudomonas fluorescens (strain ATCC BAA-477 / NRRL B-23932 / Pf-5): murA (Q4KI75)
- Pseudomonas fluorescens (strain Pf0-1): murA (Q3KHZ4)
- Pseudomonas fluorescens (strain SBW25): murA (C3K8X4)
- Pseudomonas paraeruginosa (strain DSM 24068 / PA7) (Pseudomonas aeruginosa (strain PA7)): murA (A6VBC3)
- Pseudomonas putida (Arthrobacter siderocapsulatus): murA (Q9Z3Z6)
- Pseudomonas putida (strain ATCC 47054 / DSM 6125 / CFBP 8728 / NCIMB 11950 / KT2440): murA (Q88P88)
- Pseudomonas putida (strain ATCC 700007 / DSM 6899 / JCM 31910 / BCRC 17059 / LMG 24140 / F1): murA (A5VZ54)
- Pseudomonas putida (strain GB-1): murA (B0KQJ3)
- Pseudomonas putida (strain W619): murA (B1JBC3)
- Pseudomonas savastanoi pv. phaseolicola (strain 1448A / Race 6) (Pseudomonas syringae pv. phaseolicola (strain 1448A / Race 6)): murA (Q48EC7)
- Pseudomonas syringae pv. syringae (strain B728a): murA (Q4ZNV7)
- Pseudomonas syringae pv. tomato (strain ATCC BAA-871 / DC3000): murA (Q87WV2)
- Pseudothermotoga lettingae (strain ATCC BAA-301 / DSM 14385 / NBRC 107922 / TMO) (Thermotoga lettingae): murA (A8F7P0)
- Psychrobacter arcticus (strain DSM 17307 / VKM B-2377 / 273-4): murA (Q4FQF6)
- Psychrobacter cryohalolentis (strain ATCC BAA-1226 / DSM 17306 / VKM B-2378 / K5): murA (Q1Q8N2)
- Psychrobacter sp. (strain PRwf-1): murA (A5WCR5)
- Psychromonas ingrahamii (strain DSM 17664 / CCUG 51855 / 37): murA (A1SYM0)
- Ralstonia nicotianae (strain ATCC BAA-1114 / GMI1000) (Ralstonia solanacearum): murA (Q8XV78)
- Rhizobium etli (strain ATCC 51251 / DSM 11541 / JCM 21823 / NBRC 15573 / CFN 42): murA (Q2KCP0)
- Rhizobium etli (strain CIAT 652): murA (B3PNT1)
- Rhizobium johnstonii (strain DSM 114642 / LMG 32736 / 3841) (Rhizobium leguminosarum bv. viciae): murA (Q1MLP8)
- Rhizobium leguminosarum bv. trifolii (strain WSM2304): murA (B5ZPM0)
- Rhizobium meliloti (strain 1021) (Ensifer meliloti) (Sinorhizobium meliloti): murA (Q92S27)
- Rhizorhabdus wittichii (strain DSM 6014 / CCUG 31198 / JCM 15750 / NBRC 105917 / EY 4224 / RW1) (Sphingomonas wittichii): murA (A5V4L0)
- Rhodopseudomonas palustris (strain ATCC BAA-98 / CGA009): murA (Q6N176)
- Rhodopseudomonas palustris (strain BisA53): murA (Q07I26)
- Rhodopseudomonas palustris (strain BisB18): murA (Q20Y45)
- Rhodopseudomonas palustris (strain BisB5): murA (Q130J1)
- Rhodopseudomonas palustris (strain HaA2): murA (Q2IRX1)
- Rhodopseudomonas palustris (strain TIE-1): murA (B3QA35)
- Rhodospirillum centenum (strain ATCC 51521 / SW): murA (B6INF7)
- Rhodospirillum rubrum (strain ATCC 11170 / ATH 1.1.1 / DSM 467 / LMG 4362 / NCIMB 8255 / S1): murA (Q2RQ67)
- Rickettsia africae (strain ESF-5): murA (C3PP14)
- Rickettsia akari (strain Hartford): murA (A8GP46)
- Rickettsia bellii (strain OSU 85-389): murA (A8GW63)
- Rickettsia bellii (strain RML369-C): murA (Q1RHT9)
- Rickettsia canadensis (strain McKiel): murA (A8EYA6)
- Rickettsia conorii (strain ATCC VR-613 / Malish 7): murA (Q92H88)
- Rickettsia felis (strain ATCC VR-1525 / URRWXCal2) (Rickettsia azadi): murA (Q4UKX7)
- Rickettsia massiliae (strain Mtu5): murA (A8F259)
- Rickettsia peacockii (strain Rustic): murA (C4K1J4)
- Rickettsia prowazekii (strain Madrid E): murA (Q9ZCX3)
- Rickettsia rickettsii (strain Iowa): murA (B0BYC6)
- Rickettsia rickettsii (strain Sheila Smith): murA (A8GSV0)
- Rickettsia typhi (strain ATCC VR-144 / Wilmington): murA (Q68WF7)
- Roseobacter denitrificans (strain ATCC 33942 / OCh 114) (Erythrobacter sp. (strain OCh 114)) (Roseobacter denitrificans): murA (Q16BB7)
- Ruegeria pomeroyi (strain ATCC 700808 / DSM 15171 / DSS-3) (Silicibacter pomeroyi): murA (Q5LL90)
- Ruthia magnifica subsp. Calyptogena magnifica: murA (A1AWP4)
- Saccharophagus degradans (strain 2-40 / ATCC 43961 / DSM 17024): murA (Q21FV2)
- Salmonella agona (strain SL483): murA (B5F6V8)
- Salmonella arizonae (strain ATCC BAA-731 / CDC346-86 / RSK2980): murA (A9MP18)
- Salmonella choleraesuis (strain SC-B67): murA (Q57JG1)
- Salmonella dublin (strain CT_02021853): murA (B5FIN7)
- Salmonella enteritidis PT4 (strain P125109): murA (B5R0I0)
- Salmonella gallinarum (strain 287/91 / NCTC 13346): murA (B5REQ5)
- Salmonella heidelberg (strain SL476): murA (B4TJ27)
- Salmonella newport (strain SL254): murA (B4T720)
- Salmonella paratyphi A (strain AKU_12601): murA (B5BGL3)
- Salmonella paratyphi A (strain ATCC 9150 / SARB42): murA (Q5PLD1)
- Salmonella paratyphi B (strain ATCC BAA-1250 / SPB7): murA (A9N756)
- Salmonella paratyphi C (strain RKS4594): murA (C0PZK2)
- Salmonella schwarzengrund (strain CVM19633): murA (B4TWF9)
- Salmonella typhi: murA (P65455)
- Salmonella typhimurium (strain LT2 / SGSC1412 / ATCC 700720): murA (P65454)
- Serratia proteamaculans (strain 568): murA (A8GK08)
- Shewanella amazonensis (strain ATCC BAA-1098 / SB2B): murA (A1SA71)
- Shewanella baltica (strain OS155 / ATCC BAA-1091): murA (A3D8R8)
- Shewanella baltica (strain OS185): murA (A6WJ66)
- Shewanella baltica (strain OS195): murA (A9L107)
- Shewanella baltica (strain OS223): murA (B8E9M3)
- Shewanella denitrificans (strain OS217 / ATCC BAA-1090 / DSM 15013): murA (Q12RY2)
- Shewanella frigidimarina (strain NCIMB 400): murA (Q07XR4)
- Shewanella halifaxensis (strain HAW-EB4): murA (B0TUW5)
- Shewanella loihica (strain ATCC BAA-1088 / PV-4): murA (A3QI66)
- Shewanella oneidensis (strain ATCC 700550 / JCM 31522 / CIP 106686 / LMG 19005 / NCIMB 14063 / MR-1): murA (Q8EAF7)
- Shewanella pealeana (strain ATCC 700345 / ANG-SQ1): murA (A8H8M9)
- Shewanella piezotolerans (strain WP3 / JCM 13877): murA (B8CIN2)
- Shewanella putrefaciens (strain CN-32 / ATCC BAA-453): murA (A4Y3C4)
- Shewanella sediminis (strain HAW-EB3): murA (A8FR77)
- Shewanella sp. (strain ANA-3): murA (A0KT03)
- Shewanella sp. (strain MR-4): murA (Q0HMF2)
- Shewanella sp. (strain MR-7): murA (Q0HRD6)
- Shewanella sp. (strain W3-18-1): murA (A1RNL3)
- Shewanella woodyi (strain ATCC 51908 / MS32): murA (B1KII7)
- Shigella boydii serotype 18 (strain CDC 3083-94 / BS512): murA (B2U1Y8)
- Shigella boydii serotype 4 (strain Sb227): murA (Q31W66)
- Shigella dysenteriae serotype 1 (strain Sd197): murA (Q32BE4)
- Shigella flexneri: murA (P0A751)
- Shigella flexneri serotype 5b (strain 8401): murA (Q0T095)
- Shigella sonnei (strain Ss046): murA (Q3YX52)
- Shouchella clausii (strain KSM-K16) (Alkalihalobacillus clausii): murA1 (Q5WB82), murA2 (Q5WB48)
- Sinorhizobium fredii (strain NBRC 101917 / NGR234): murA (C3MFX0)
- Sinorhizobium medicae (strain WSM419) (Ensifer medicae): murA (A6U5Y5)
- Sodalis glossinidius (strain morsitans): murA (Q2NWI9)
- Solibacter usitatus (strain Ellin6076): murA (Q01PT7)
- Solidesulfovibrio magneticus (strain ATCC 700980 / DSM 13731 / RS-1) (Desulfovibrio magneticus): murA (C4XR49)
- Sorangium cellulosum (strain So ce56) (Polyangium cellulosum (strain So ce56)): murA (A9GD73)
- Sphingopyxis alaskensis (strain DSM 13593 / LMG 18877 / RB2256) (Sphingomonas alaskensis): murA (Q1GVV2)
- Staphylococcus aureus (strain COL): murA1 (Q5HEA0), murA2 (Q5HE76)
- Staphylococcus aureus (strain MRSA252): murA1 (Q6GEX5), murA2 (Q6GEV1)
- Staphylococcus aureus (strain MSSA476): murA1 (Q6G7L0), murA2 (Q6G7I6)
- Staphylococcus aureus (strain MW2): murA1 (P84059), murA2 (Q8NVG3)
- Staphylococcus aureus (strain Mu50 / ATCC 700699): murA1 (Q931H5), murA2 (P65456)
- Staphylococcus aureus (strain N315): murA1 (P84058), murA2 (P65457)
- Staphylococcus aureus (strain bovine RF122 / ET3-1): murA1 (Q2YUK4), murA2 (Q2YUM9)
- Staphylococcus epidermidis (strain ATCC 12228 / FDA PCI 1200): murA1 (Q8CRN6), murA2 (Q8CRM7)
- Staphylococcus epidermidis (strain ATCC 35984 / DSM 28319 / BCRC 17069 / CCUG 31568 / BM 3577 / RP62A): murA1 (Q5HMC2), murA2 (Q5HM98)
- Staphylococcus haemolyticus (strain JCSC1435): murA1 (Q4L805), murA2 (Q4L7Y1)
- Staphylococcus saprophyticus subsp. saprophyticus (strain ATCC 15305 / DSM 20229 / NCIMB 8711 / NCTC 7292 / S-41): murA1 (Q49Z71), murA2 (Q49Z47)
- Stenotrophomonas maltophilia (strain K279a): murA (B2FRX1)
- Stenotrophomonas maltophilia (strain R551-3): murA (B4SN21)
- Streptococcus agalactiae serotype III (strain NEM316): murA1 (Q8E5W8), murA2 (Q8E5U6)
- Streptococcus agalactiae serotype Ia (strain ATCC 27591 / A909 / CDC SS700): murA1 (Q3K1L5), murA2 (Q3K1J2)
- Streptococcus agalactiae serotype V (strain ATCC BAA-611 / 2603 V/R): murA1 (Q8E091), murA2 (Q8E069)
- Streptococcus mutans serotype c (strain ATCC 700610 / UA159): murA1 (Q8DT57), murA2 (Q8DT24)
- Streptococcus pneumoniae (strain ATCC BAA-255 / R6): murA1 (Q8DNE8), murA2 (Q8DPV4)
- Streptococcus pneumoniae (strain Hungary19A-6): murA1 (B1IBM3)
- Streptococcus pneumoniae serotype 2 (strain D39 / NCTC 7466): murA1 (A0A0H2ZNL3)
- Streptococcus pneumoniae serotype 4 (strain ATCC BAA-334 / TIGR4): murA1 (Q97NQ4), murA2 (Q97QW6)
- Streptococcus pyogenes serotype M1: murA1 (P65458), murA2 (Q99Z78)
- Streptococcus pyogenes serotype M18 (strain MGAS8232): murA1 (P65459), murA2 (Q8P0G7)
- Streptococcus pyogenes serotype M28 (strain MGAS6180): murA1 (Q48UD0), murA2 (Q48SU8)
- Streptococcus pyogenes serotype M3 (strain ATCC BAA-595 / MGAS315): murA1 (P0DC44), murA2 (P0DC46)
- Streptococcus pyogenes serotype M3 (strain SSI-1): murA1 (P0DC45), murA2 (P0DC47)
- Streptococcus pyogenes serotype M6 (strain ATCC BAA-946 / MGAS10394): murA1 (Q5XCX7), murA2 (Q5XBJ7)
- Streptococcus thermophilus (strain ATCC BAA-250 / LMG 18311): murA1 (Q5M439), murA2 (Q5M376)
- Streptococcus thermophilus (strain CNRZ 1066): murA1 (Q5LZI4), murA2 (Q5LYL3)
- Stutzerimonas stutzeri (strain A1501) (Pseudomonas stutzeri): murA (A4VIE0)
- Sulfurimonas denitrificans (strain ATCC 33889 / DSM 1251) (Thiomicrospira denitrificans (strain ATCC 33889 / DSM 1251)): murA (Q30T46)
- Sulfurovum sp. (strain NBC37-1): murA (A6Q9I6)
- Symbiobacterium thermophilum (strain DSM 24528 / JCM 14929 / IAM 14863 / T): murA1 (Q67Q46), murA2 (Q67KA0), murA3 (Q67J65)
- Synechococcus sp. (strain CC9605): murA (Q3AL98)
- Synechocystis sp. (strain ATCC 27184 / PCC 6803 / Kazusa): murA (Q55673)
- Syntrophobacter fumaroxidans (strain DSM 10017 / MPOB): murA (A0LJ00)
- Syntrophotalea carbinolica (strain DSM 2380 / NBRC 103641 / GraBd1) (Pelobacter carbinolicus): murA (Q3A131)
- Syntrophus aciditrophicus (strain SB): murA (Q2LWV1)
- Teredinibacter turnerae (strain ATCC 39867 / T7901): murA (C5BSW4)
- Thermobifida fusca (strain YX): murA (Q47KH3)
- Thermodesulfovibrio yellowstonii (strain ATCC 51303 / DSM 11347 / YP87): murA (B5YKS2)
- Thermosipho africanus (strain TCF52B): murA (B7IDI7)
- Thermosynechococcus vestitus (strain NIES-2133 / IAM M-273 / BP-1): murA (Q8DKS7)
- Thermotoga maritima (strain ATCC 43589 / DSM 3109 / JCM 10099 / NBRC 100826 / MSB8): murA (Q9WXW3)
- Thermotoga petrophila (strain ATCC BAA-488 / DSM 13995 / JCM 10881 / RKU-1): murA (A5IKW2)
- Thermotoga sp. (strain RQ2): murA (B1LA43)
- Thermus thermophilus (strain ATCC 27634 / DSM 579 / HB8): murA (Q5SM03)
- Thermus thermophilus (strain ATCC BAA-163 / DSM 7039 / HB27): murA (Q72GJ4)
- Thioalkalivibrio sulfidiphilus (strain HL-EbGR7): murA (B8GMK2)
- Thiobacillus denitrificans (strain ATCC 25259 / T1): murA (Q3SHP2)
- Tolumonas auensis (strain DSM 9187 / NBRC 110442 / TA 4): murA (C4LCY4)
- Treponema denticola (strain ATCC 35405 / DSM 14222 / CIP 103919 / JCM 8153 / KCTC 15104): murA (Q73Q03)
- Treponema pallidum (strain DSM 117211 / Nichols): murA (O54312)
- Trichlorobacter lovleyi (strain ATCC BAA-1151 / DSM 17278 / SZ) (Geobacter lovleyi): murA (B3E4X8)
- Trichormus variabilis (strain ATCC 29413 / PCC 7937) (Anabaena variabilis): murA (Q3MD78)
- Variovorax paradoxus (strain S110): murA (C5CQI8)
- Verminephrobacter eiseniae (strain EF01-2): murA (A1WR98)
- Vesicomyosocius okutanii subsp. Calyptogena okutanii (strain HA): murA (A5CWI9)
- Vibrio atlanticus (strain LGP32) (Vibrio splendidus (strain Mel32)): murA (B7VKU1)
- Vibrio campbellii (strain ATCC BAA-1116): murA (A7MSC7)
- Vibrio cholerae serotype O1 (strain ATCC 39315 / El Tor Inaba N16961): murA (Q9KP62)
- Vibrio cholerae serotype O1 (strain ATCC 39541 / Classical Ogawa 395 / O395): murA (A5F5B4)
- Vibrio cholerae serotype O1 (strain M66-2): murA (C3LR55)
- Vibrio parahaemolyticus serotype O3:K6 (strain RIMD 2210633): murA (Q87LF4)
- Vibrio vulnificus (strain CMCP6): murA (Q8DEB6)
- Vibrio vulnificus (strain YJ016): murA (Q7MPA3)
- Wigglesworthia glossinidia brevipalpis: murA (Q8D2M5)
- Wolbachia pipientis subsp. Culex pipiens (strain wPip): murA (B3CLV0)
- Wolbachia pipientis wMel: murA (Q73FX6)
- Wolbachia sp. subsp. Brugia malayi (strain TRS): murA (Q5GRP6)
- Wolbachia sp. subsp. Drosophila simulans (strain wRi): murA (C0R4M1)
- Wolinella succinogenes (strain ATCC 29543 / DSM 1740 / CCUG 13145 / JCM 31913 / LMG 7466 / NCTC 11488 / FDC 602W) (Vibrio succinogenes): murA (Q7MAC1)
- Xanthobacter versatilis: murA (A7IK18)
- Xanthomonas campestris pv. campestris (strain 8004): murA (Q4UX36)
- Xanthomonas campestris pv. campestris (strain ATCC 33913 / DSM 3586 / NCPPB 528 / LMG 568 / P 25): murA (Q8P719)
- Xanthomonas campestris pv. campestris (strain B100): murA (B0RQI0)
- Xanthomonas citri pv. citri (strain 306): murA (Q8PID3)
- Xanthomonas euvesicatoria pv. vesicatoria (strain 85-10) (Xanthomonas campestris pv. vesicatoria): murA (Q3BQX2)
- Xanthomonas oryzae pv. oryzae (strain KACC10331 / KXO85): murA (Q5H3C7)
- Xanthomonas oryzae pv. oryzae (strain MAFF 311018): murA (Q2P682)
- Xanthomonas oryzae pv. oryzae (strain PXO99A): murA (B2SJY7)
- Xylella fastidiosa (strain 9a5c): murA (Q9PDG4)
- Xylella fastidiosa (strain M12): murA (B0U6N8)
- Xylella fastidiosa (strain M23): murA (B2I9M4)
- Xylella fastidiosa (strain Temecula1 / ATCC 700964): murA (Q87DN8)
- Yersinia enterocolitica serotype O:8 / biotype 1B (strain NCTC 13174 / 8081): murA (A1JRA1)
- Yersinia pestis: murA (Q8ZB56)
- Yersinia pestis (strain Pestoides F): murA (A4THI5)
- Yersinia pestis bv. Antiqua (strain Angola): murA (A9R1S6)
- Yersinia pestis bv. Antiqua (strain Antiqua): murA (Q1C1H6)
- Yersinia pestis bv. Antiqua (strain Nepal516): murA (Q1CE02)
- Yersinia pseudotuberculosis serotype I (strain IP32953): murA (Q665K4)
- Yersinia pseudotuberculosis serotype IB (strain PB1/+): murA (B2K403)
- Yersinia pseudotuberculosis serotype O:1b (strain IP 31758): murA (A7FDW9)
- Yersinia pseudotuberculosis serotype O:3 (strain YPIII): murA (B1JL60)
- Zymomonas mobilis subsp. mobilis (strain ATCC 31821 / ZM4 / CP4): murA (Q5NLR2)

This is EC 2.5.1.7, UDP-N-acetylglucosamine 1-carboxyvinyltransferase.
Other names: enoylpyruvate transferase; MurA transferase; phosphoenolpyruvate-UDP-acetylglucosamine-3-enolpyruvyltransferase; phosphopyruvate-uridine diphosphoacetylglucosamine pyruvatetransferase; pyruvate-UDP-acetylglucosamine transferase; pyruvate-uridine diphospho-N-acetylglucosamine transferase; pyruvate-uridine diphospho-N-acetyl-glucosamine transferase; pyruvic-uridine diphospho-N-acetylglucosaminyltransferase; UDP-N-acetylglucosamine 1-carboxyvinyl-transferase; UDP-N-acetylglucosamine enoylpyruvyltransferase
Class: Transferases (EC 2.-.-.-) > Transferring alkyl or aryl groups, other than methyl groups (EC 2.5.-.-) > Transferring alkyl or aryl groups, other than methyl groups (EC 2.5.1.-) (part 2 of 2)
